Regulon: SahR regulon
Species: Hahella chejuensis KCTC 2396
Database: RegPrecise 3
Biological process: Methionine metabolism
Effector: S-adenosylhomocysteine
Regulator family: ArsR
Regulator locus tag: HCH_01534
Regulog: SahR - Oceanospirillales/Alteromonadales
Regulator type: Transcription factor
Regulation mode: repressor
Size: 4 genes in 1 operons
Method: comparative genomics reconstruction; positions are relative to the first gene's start codon

Regulated operons:
- sahR-metK-ahcY-metF. Site: ATATCAAATTTTTTTGATAT at -41 (score 6.7). Genes: sahR (HCH_01534): Transcriptional regulator of methionine metabolism, ArsR family; metK (HCH_01533): S-adenosylmethionine synthetase (EC 2.5.1.6); ahcY (HCH_01532): Adenosylhomocysteinase (EC 3.3.1.1); metF (HCH_01531): 5,10-methylenetetrahydrofolate reductase (EC 1.5.1.20).
